Relations of Homo sapiens 4-nitrophenol in Comparative Toxicogenomics Database, through Pathway Commons

4-nitrophenol is used to produce 4-nitrocatechol.